EC 2.4.1.16: chitin synthase (BRENDA) (part 4 of 9)

Inhibitors (-) (continued):
- 5-(4-(2-hydroxy-3-morpholinopropyl)piperazin-1-yl)-2-oxo-1,2,3,4-tetrahydroquinoline hydrochloride; Saccharomyces cerevisiae [Ji 2019]
- 5-(4-(3-((2,6-dimethylphenyl)amino)-2-hydroxypropyl)piperazin-1-yl)-2-oxo-1,2,3,4-tetrahydroquinoline hydrochloride; Saccharomyces cerevisiae [Ji 2019]
- 5-(4-(3-((2-chlorophenyl)amino)-2-hydroxypropyl)piperazin-1-yl)-2-oxo-1,2,3,4-tetrahydroquinoline hydrochloride; Saccharomyces cerevisiae [Ji 2019]
- 5-(4-(3-((4-bromophenyl)amino)-2-hydroxypropyl)piperazin-1-yl)-2-oxo-1,2,3,4-tetrahydroquinoline hydrochloride; Saccharomyces cerevisiae [Ji 2019]
- 5-(4-(3-((4-chlorobenzyl)amino)-2-hydroxypropyl)piperazin-1-yl)-2-oxo-1,2,3,4-tetrahydroquinoline hydrochloride; Saccharomyces cerevisiae [Ji 2019]
- 5-(4-(3-((4-chlorophenyl)amino)-2-hydroxypropyl)piperazin-1-yl)-2-oxo-1,2,3,4-tetrahydroquinoline hydrochloride; Saccharomyces cerevisiae [Ji 2019]
- 5-(4-(3-(azepan-1-yl)-2-hydroxypropyl)piperazin-1-yl)-2-oxo-1,2,3,4-tetrahydroquinoline hydrochloride; Saccharomyces cerevisiae [Ji 2019]
- 5-(4-(3-(benzylamino)-2-hydroxypropyl)piperazin-1-yl)-2-oxo-1,2,3,4-tetrahydroquinoline hydrochloride; Saccharomyces cerevisiae [Ji 2019]
- 5-(4-(3-(bis(2-hydroxyethyl)amino)-2-hydroxypropyl)piperazin-1-yl)-2-oxo-1,2,3,4-tetrahydroquinoline hydrochloride; Saccharomyces cerevisiae [Ji 2019]
- 5-(4-(3-(butylamino)-2-hydroxypropyl)piperazin-1-yl)-2-oxo-1,2,3,4-tetrahydroquinoline hydrochloride; Saccharomyces cerevisiae [Ji 2019]
- 5-(4-(3-(diethylamino)-2-hydroxypropyl)piperazin-1-yl)-2-oxo-1,2,3,4-tetrahydroquinoline hydrochloride; Saccharomyces cerevisiae [Ji 2019]
- 5-(4-(3-(tert-butylamino)-2-hydroxypropyl)piperazin-1-yl)-2-oxo-1,2,3,4-tetrahydroquinoline hydrochloride; Saccharomyces cerevisiae [Ji 2019]
- 5-[(3,6,6-trimethylhept-4-yn-1-yl)amino]quinolin-2(1H)-one; Saccharomyces cerevisiae [Noureldin 2018]
- 5-[(6,6-dimethylhepta-2,4-diyn-1-yl)(methyl)amino]-3,4-dihydroquinolin-2(1H)-one; Saccharomyces cerevisiae [Noureldin 2018]
- 8,20-dihydroxy-9(11),13-abietadien-12-one; Candida albicans [Kang 2008]
- 8,20-dihydroxy-9(11),13-abietadien-12-one (a diterpene compoud isolated from leaves of Chamaecyparis pisifera, inhibits Chs1p; a diterpene compoud isolated from leaves of Chamaecyparis pisifera, inhibits Chs2p); Saccharomyces cerevisiae [Kang 2008]
- 8-[(6,6-dimethylhepta-2,4-diyn-1-yl)(methyl)amino]-2H-1,4-benzoxazin-3(4H)-one; Saccharomyces cerevisiae [Noureldin 2018]
- [5-(2,4-dioxo-3,4-dihydro-2H-pyrimidin-1-yl)-3,4-dihydroxy-tetrahydro-furan-2-ylmethyl]-carbamic acid 2-[5-(2,4-dioxo-3,4-dihydro-2H-pyrimidin-1-yl)-3,4-dihydroxy-tetrahydro-furan-2-ylmethylcarbamoyloxy]-ethyl ester (1 mM, 32% inhibition, competitive. IC50: 2.2 mM); Saccharomyces cerevisiae [Yeager 2004]
- [5-(2,4-dioxo-3,4-dihydro-2H-pyrimidin-1-yl)-3,4-dihydroxy-tetrahydro-furan-2-ylmethyl]-carbamic acid 2-{2-[5-(2,4-dioxo-3,4-dihydro-2H-pyrimidin-1-yl)-3,4-dihydroxy-tetrahydro-furan-2-ylmethylcarbamoyloxy]-ethoxy}-ethyl ester (1 mM 45% inhibition. IC50: 11.8 mM); Saccharomyces cerevisiae [Yeager 2004]
- adenine; Coprinopsis cinerea [De Rousett-Hall 1975]
- ADP (2.0 mM, 14% inhibition); Coprinopsis cinerea [De Rousett-Hall 1975]
- ADP (6.25 mM); Amylomyces rouxii [Ruiz-Herrera 1977]
- AMP (6.25 mM); Amylomyces rouxii [Ruiz-Herrera 1977]
- amphotericin (noncompetitive); Amylomyces rouxii [Rast 1981]
- Amphotericin B methyl ester; Agaricus bisporus [Haenseler 1983]
- ATP (2.0 mM, 12% inhibition); Coprinopsis cinerea [De Rousett-Hall 1975]
- ATP (6.25 mM); Amylomyces rouxii [Ruiz-Herrera 1977]
- ATP (above 1 mM); Phycomyces blakesleeanus [Nung Jan 1974]
- Ba2+ (10 mM, 61% inhibition); Umbelopsis vinacea [Peberdy 1975]
- bis(5'-amino-5'-deoxyuridine) 2,2'-[(1,4-dioxobutane-1,4-diyl)diazanediyl]diacetate (50% inhibition at 3 mM); Saccharomyces cerevisiae [Kral 2015]
- bis(5'-amino-5'-deoxyuridine) 4-[(carboxymethyl)amino]-4-oxobutanoate; Saccharomyces cerevisiae [Kral 2015]
- bis(5'-amino-5'-deoxyuridine) succinate; Saccharomyces cerevisiae [Kral 2015]
- c3',5'-AMP (2 mM, slight inhibition); Phycomyces blakesleeanus [Nung Jan 1974]
- Ca2+ (10 mM, 60% inhibition); Umbelopsis vinacea [Peberdy 1975]
- Ca2+ (5-10 mM); Amylomyces rouxii [Ruiz-Herrera 1977]
- Calcofluor white (noncompetitive); Neurospora crassa [Selitrennikoff 1984]
- Captan; Athelia rolfsii, Hyalophora cecropia, Trichoplusia ni [Cohen 1986, Cohen 1982]
- Cd2+ (complete inhibition of wild-type and mutant enzymes); Saccharomyces cerevisiae [Martinez-Rucobo 2009]
- chitin oligosaccharides (slight); Saccharomyces cerevisiae [Cabib 1987]
- chitodextrins; Umbelopsis vinacea [Peberdy 1975]
- Cl- (10 mM); Absidia glauca [Machida 1993]
- Co2+ (10 mM CoCl2, 20% inhibition); Absidia glauca [Machida 1993]
- Co2+ (5-10 mM); Amylomyces rouxii [Ruiz-Herrera 1977]
- Co2+ (inhibits Chs1); Saccharomyces cerevisiae [Sburlati 1986]
- Co2+ (inhibits the wild-type Chs2 and mutant Chs2DELTAN222); Saccharomyces cerevisiae [Martinez-Rucobo 2009]
- Co2+ (strongly inhibits chitin synthase 1); Saccharomyces cerevisiae [Orlean 1987]
- Cu2+; Aspergillus nidulans, Exophiala dermatitidis [Tatsuno 1997, Wang 2002]
- Cu2+ (10 mM CuSO4, 95% inhibition); Absidia glauca [Machida 1993]
- Cu2+ (10 mM, 47% inhibition); Umbelopsis vinacea [Peberdy 1975]
- Cu2+ (strong); Apodachlya sp. [Huizar 1985]
- Diflubenzuron; Artemia salina [Horst 1981]
- Diflubenzuron (slight in vitro inhibition); Anopheles gambiae [Zhang 2013]
- edifenphos (non-competitive); Botrytis cinerea [Causier 1994]
- EDTA; Aspergillus nidulans [Tatsuno 1997]
- EDTA (0.1 mM, Chs1 and Chs2 are almost completely inhibited); Saccharomyces cerevisiae [Sburlati 1986]
- EDTA (10 mM, complete inhibition); Aspergillus nidulans [Ryder 1977]
- EDTA (complete inhibition of wild-type and mutant enzymes); Saccharomyces cerevisiae [Martinez-Rucobo 2009]
- EDTA (inhibition of chitin synthase 1 and 2); Saccharomyces cerevisiae [Orlean 1987]
- Fe3+; Choanephora cucurbitarum, Phascolomyces articulosus [Manocha 1985]
- Fe3+ (10 mM, 71% inhibition); Umbelopsis vinacea [Peberdy 1975]
- Filipin (weak); Amylomyces rouxii [Rast 1981]
- fluconazole; Saccharomyces cerevisiae [Ji 2014]
- glycerol; Stomoxys calcitrans [Mayer 1980]
- Hexachlorophene (inhibition can be reversed by lecithin); Coprinopsis cinerea [Pfefferle 1990]
- insecticidal benzoylphenyl ureas; Athelia rolfsii [Cohen 1986]
- itraconazole; Saccharomyces cerevisiae [Ji 2019]
- K+ (10 mM, 14% inhibition); Umbelopsis vinacea [Peberdy 1975]
- kanakugiol (inhibition of chitin synthase 2 and antifungal activity of the lignan from the stem bark of Lindera erythrocarpa, overview); Saccharomyces cerevisiae [Hwang 2007]
- linderone (inhibition of chitin synthase 2 and antifungal activity of the lignan from the stem bark of Lindera erythrocarpa, overview); Saccharomyces cerevisiae [Hwang 2007]
- methyl 2-((2-(methyl(2-oxo-2H-chromen-4-yl)amino)ethoxy) (phenoxy)phosphorylamino)-3-phenylpropanoate; Candida tropicalis [Ji 2016]
- methyl 2-((2-(methyl(2-oxo-2H-chromen-4-yl)amino)ethoxy) (phenoxy)phosphorylamino)acetate; Candida tropicalis [Ji 2016]
- methyl 2-((2-(methyl(2-oxo-2H-chromen-4-yl)amino)ethoxy)(phenoxy)phosphorylamino)propanoate; Candida tropicalis [Ji 2016]
- methyl 2-((2-(methyl(6-methyl-2-oxo-2H-chromen-4-yl)amino)ethoxy)(phenoxy)phosphorylamino)-3-phenylpropanoate; Candida tropicalis [Ji 2016]
- methyl 2-((2-(methyl(6-methyl-2-oxo-2H-chromen-4-yl)amino)ethoxy)(phenoxy)phosphorylamino)acetate; Candida tropicalis [Ji 2016]
- methyl 2-((2-(methyl(6-methyl-2-oxo-2H-chromen-4-yl)amino)ethoxy)(phenoxy)phosphorylamino)propanoate; Candida tropicalis [Ji 2016]
- methyl 2-((2-(methyl(6-tert-butyl-2-oxo-2H-chromen-4-yl)amino)ethoxy)(phenoxy)phosphorylamino)-3-phenylpropanoate (a noncompetitive inhibitor against chitin synthase); Candida tropicalis [Ji 2016]
- methyl 2-((2-(methyl(6-tert-butyl-2-oxo-2H-chromen-4-yl)amino)ethoxy)(phenoxy)phosphorylamino)acetate; Candida tropicalis [Ji 2016]
- methyl 2-((2-(methyl(6-tert-butyl-2-oxo-2H-chromen-4-yl)amino)ethoxy)(phenoxy)phosphorylamino)propanoate; Candida tropicalis [Ji 2016]
- methyl 2-((2-(methyl(7-methyl-2-oxo-2H-chromen-4-yl)amino)ethoxy)(phenoxy)phosphorylamino)-3-phenylpropanoate; Candida tropicalis [Ji 2016]
- methyl 2-((2-(methyl(7-methyl-2-oxo-2H-chromen-4-yl)amino)ethoxy)(phenoxy)phosphorylamino)-acetate; Candida tropicalis [Ji 2016]
- methyl 2-((2-(methyl(7-methyl-2-oxo-2H-chromen-4-yl)amino)ethoxy)(phenoxy)phosphorylamino)propanoate; Candida tropicalis [Ji 2016]
- methyl 2-((2-(methyl(8-methyl-2-oxo-2H-chromen-4-yl)amino)ethoxy)(phenoxy)phosphorylamino)-3-phenylpropanoate; Candida tropicalis [Ji 2016]
- methyl 2-((2-(methyl(8-methyl-2-oxo-2H-chromen-4-yl)amino)ethoxy)(phenoxy)phosphorylamino)-acetate}; Candida tropicalis [Ji 2016]
- methyl 2-((2-(methyl(8-methyl-2-oxo-2H-chromen-4-yl)amino)ethoxy)(phenoxy)phosphorylamino)propanoate; Candida tropicalis [Ji 2016]
- methyl 2-(2-((2-hydroxy-3-(1-methyl-2,4-dioxo-1,2-dihydroquinazolin-3(4H)-yl)propyl)(methyl)amino)acetamido)benzoate; Saccharomyces cerevisiae [Ji 2014]
- methyl 3-methyl-2-((2-(methyl(2-oxo-2H-chromen-4-yl)amino)ethoxy)(phenoxy)phosphorylamino)butanoate; Candida tropicalis [Ji 2016]
- methyl 3-methyl-2-((2-(methyl(6-methyl-2-oxo-2H-chromen-4-yl)amino)ethoxy)(phenoxy)phosphorylamino)butanoate; Candida tropicalis [Ji 2016]
- methyl 3-methyl-2-((2-(methyl(6-tert-butyl-2-oxo-2H-chromen-4-yl)amino)ethoxy)(phenoxy)phosphorylamino)butanoate; Candida tropicalis [Ji 2016]
- methyl 3-methyl-2-((2-(methyl(7-methyl-2-oxo-2H-chromen-4-yl)amino)ethoxy)(phenoxy)phosphorylamino)butanoate; Candida tropicalis [Ji 2016]
- methyl 3-methyl-2-((2-(methyl(8-methyl-2-oxo-2H-chromen-4-yl)amino)ethoxy)(phenoxy)phosphorylamino)butanoate; Candida tropicalis [Ji 2016]
- methyllinderone (inhibition of chitin synthase 2 and antifungal activity of the lignan from the stem bark of Lindera erythrocarpa, overview); Saccharomyces cerevisiae [Hwang 2007]
- Mg2+ (inhibits the wild-type Chs2); Saccharomyces cerevisiae [Martinez-Rucobo 2009]
- Mg2+ (low concentration of Mg2+ at 1.0-4.0 mmol/l significantly increase CHS activity, whereas 10.0 mmol/l or higher significantly inhibit CHS enzyme activity); Anopheles gambiae [Zhang 2013]
- Mn2+ (10 mM, 12% inhibition); Umbelopsis vinacea [Peberdy 1975]
- Mn2+ (2.5 mM, 50% inhibition of chitin synthase 1 and 2); Saccharomyces cerevisiae [Orlean 1987]
- N,N'-diacetylchitobiose; Stomoxys calcitrans [Mayer 1980]
- N,N-dibenzyl-2-((2-hydroxy-3-(1-methyl-2,4-dioxo-1,2-dihydroquinazolin-3(4H)-yl)propyl) (methyl) amino)acetamide; Saccharomyces cerevisiae [Ji 2014]
- N,N-diethyl-2-((2-hydroxy-3-(1-methyl-2,4-dioxo-1,2-dihydroquinazolin-3(4H)-yl)propyl) (methyl) amino)acetamide; Saccharomyces cerevisiae [Ji 2014]
- N- benzyl-2-((2-hydroxy-3-(1-methyl-2,4-dioxo-1,2-dihydroquinazolin-3(4H)-yl)propyl)(methyl) amino)acetamide; Saccharomyces cerevisiae [Ji 2014]
- N-(2-chlorophenyl)-2-((2-hydroxy-3-(1-methyl-2,4-dioxo-1,2-dihydroquinazolin-3(4H)-yl)propyl)(methyl)amino)acetamide; Saccharomyces cerevisiae [Ji 2014]
- N-(4-(cyanomethyl)phenyl)-2-((2-hydroxy-3-(1-methyl-2,4-dioxo-1,2-dihydroquinazolin-3(4H)-yl)propyl)(methyl)amino)acetamide; Saccharomyces cerevisiae [Ji 2014]
- N-(4-chlorobenzyl)-2-((2-hydroxy-3-(1-methyl-2,4-dioxo-1,2-dihydroquinazolin-3(4H)-yl)propyl)(methyl)amino)acetamide; Saccharomyces cerevisiae [Ji 2014]
- N-(4-chlorophenyl)-2-((2-hydroxy-3-(1-methyl-2,4-dioxo-1,2-dihydroquinazolin-3(4H)-yl)propyl)(methyl)amino)acetamide; Saccharomyces cerevisiae [Ji 2014]
- N-(tert-butyl)-2-((2-hydroxy-3-(1-methyl-2,4-dioxo-1,2-dihydroquinazolin-3(4H)-yl)propyl)(methyl) amino)acetamide; Saccharomyces cerevisiae [Ji 2014]
- N-acetyl-D-glucosamine; Stomoxys calcitrans [Mayer 1980]
- N1-(2-bromophenyl)-N4-(2-oxo-1,2,3,4-tetrahydroquinolin-3-yl) fumaramide (39.9% inhibition at 0.3 mg/ml); Candida tropicalis [Li 2020]
- N1-(2-chlorophenyl)-N4-(2-oxo-1,2,3,4-tetrahydroquinolin-3-yl) fumaramide (46.7% inhibition at 0.3 mg/ml); Candida tropicalis [Li 2020]
- N1-(2-fluorophenyl)-N4-(2-oxo-1,2,3,4-tetrahydroquinolin-3-yl) fumaramide (48.9% inhibition at 0.3 mg/ml); Candida tropicalis [Li 2020]
- N1-(2-methoxyphenyl)-N4-(2-oxo-12,3,4-tetrahydroquinolin-3-yl) fumaramide (82.3% inhibition at 0.3 mg/ml); Candida tropicalis [Li 2020]
- N1-(2-nitrophenyl)-N4-(2-oxo-1,2,3,4-tetrahydroquinolin-3-yl) fumaramide (53.3% inhibition at 0.3 mg/ml); Candida tropicalis [Li 2020]
- N1-(2-oxo-1,2,3,4-tetrahydroquinolin-3-yl)-N4-(p-tolyl)fumaramide (58.7% inhibition at 0.3 mg/ml); Candida tropicalis [Li 2020]
- N1-(2-oxo-1,2,3,4-tetrahydroquinolin-3-yl)-N4-phenylfumaramide (35.7% inhibition at 0.3 mg/ml); Candida tropicalis [Li 2020]
- N1-(3,4-difluorophenyl)-N4-(2-oxo-1,2,3,4-tetrahydroquinolin-3-yl) fumaramide (66.5% inhibition at 0.3 mg/ml); Candida tropicalis [Li 2020]
- N1-(3,5-dimethylphenyl)-N4-(2-oxo-1,2,3,4-tetrahydroquinolin-3-yl) fumaramide (71.5% inhibition at 0.3 mg/ml); Candida tropicalis [Li 2020]
- N1-(3-bromophenyl)-N4-(2-oxo-1,2,3,4-tetrahydroquinolin-3-yl) fumaramide (45.2% inhibition at 0.3 mg/ml); Candida tropicalis [Li 2020]
- N1-(3-nitrophenyl)-N4-(2-oxo-1,2,3,4-tetrahydroquinolin-3-yl) fumaramide (49.3% inhibition at 0.3 mg/ml); Candida tropicalis [Li 2020]
- N1-(4-bromophenyl)-N4-(2-oxo-1,2,3,4-tetrahydroquinolin-3-yl) fumaramide (40.3% inhibition at 0.3 mg/ml); Candida tropicalis [Li 2020]
- N1-(4-chlorophenyl)-N4-(2-oxo-1,2,3,4-tetrahydroquinolin-3-yl) fumaramide (50.5% inhibition at 0.3 mg/ml); Candida tropicalis [Li 2020]
- N1-(4-fluorophenyl)-N4-(2-oxo-1,2,3,4-tetrahydroquinolin-3-yl) fumaramide (51.2% inhibition at 0.3 mg/ml); Candida tropicalis [Li 2020]
- N1-(4-methoxyphenyl)-N4-(2-oxo-1,2,3,4-tetrahydroquinolin-3-yl) fumaramide (74.6% inhibition at 0.3 mg/ml); Candida tropicalis [Li 2020]
- N1-(4-nitrophenyl)-N4-(2-oxo-1,2,3,4-tetrahydroquinolin-3-yl) fumaramide (65.2% inhibition at 0.3 mg/ml); Candida tropicalis [Li 2020]
- N1-(naphthalen-1-yl)-N4-(2-oxo-1,2,3,4-tetrahydroquinolin-3-yl) fumaramide (27.8% inhibition at 0.3 mg/ml); Candida tropicalis [Li 2020]
- NaCl (0.5 M, 86% inhibition of Chs1 and 29% inhibition of Chs2); Saccharomyces cerevisiae [Sburlati 1986]
- neopolyoxin C; Saccharomyces cerevisiae [Kang 2008]
- Ni2+ (inhibition of chitin synthase 1 and 2, no inhibition of chitin synthase 3); Saccharomyces cerevisiae [Valdivieso 1999]
- Ni2+ (inhibits the wild-type enzyme and mutant Chs2DELTAN222); Saccharomyces cerevisiae [Martinez-Rucobo 2009]
- Nikkomycin; Athelia rolfsii, Trichoplusia ni, Saccharomyces cerevisiae [Cohen 1986, Cohen 1982, Cabib 1987]
- Nikkomycin (0.015 for chitin synthetase III; IC50: 0.022 mM for chitin synthetase II; IC50: 0.032 mM for chitin synthetase I); Kluyveromyces bulgaricus [Bahmed 2005]
- Nikkomycin (competitive; competitive inhibitor of chitin synthetase 2; nikkomycin X and nikkomycin Z; nikkomycin Z is more inhibitory to chitin synthetase 1 than for chitin synthetase 2); Saccharomyces cerevisiae [Cabib 1991]
- Nikkomycin (linear competitive inhibitor); Neurospora crassa [Gow 1984]
- Nikkomycin (nikkomycin X and nikkomycin Z); Agaricus bisporus [Haenseler 1983]
- Nikkomycin (nikkomycin Z); Candida albicans, Saccharomyces cerevisiae, Exophiala dermatitidis [Hardy 1983, Uchida 1996, Wang 2002]
- nikkomycin X; Saccharomyces cerevisiae [Cabib 1991]
- nikkomycin Z; Saccharomyces cerevisiae, Botrytis cinerea, Ustilago maydis, Candida albicans, Candida tropicalis, Phytophthora infestans [Cabib 1991, Causier 1994, Uchida 1996, Weber 2006, Kang 2008, Plant 2008, Ji 2016, Ji 2019, Klinter 2019]
- nikkomycin Z (a chitin synthase inhibitor that downregulates the expression of BmChsA and decreases the amount of epidermis chitin during the molting process); Bombyx mori [Zhuo 2014b]
- nikkomycin Z (competitive inhibition, presence of inhibitor leads to increased expression; competitive inhibition, presence of inhibitor leads to increased expression); Saprolegnia monoica [Guerriero 2010]
- nikkomycin Z (exposure to nikkomycin Z, a CHS inhibitor, reduces the amount of chitin in the peritrophic membrane of molted larvae); Bombyx mori [Zhuo 2014a]
- nikkomycin Z (slight in vitro inhibition); Anopheles gambiae [Zhang 2013]
- nikkomycin Z (specific for Chs1); Saccharomyces cerevisiae [Kang 2008]
- Norfloxacin; Saccharomyces cerevisiae [Ji 2019]
- Nystatin; Amylomyces rouxii [Rast 1981]
- O-methyl pisiferic acid (a diterpene compound isolated from leaves of Chamaecyparis pisifera, inhibition of chitin synthase 1); Candida albicans [Kang 2008]
- O-methyl pisiferic acid (a diterpene compound isolated from leaves of Chamaecyparis pisifera, specifically inhibits Chs2p in a mixed competitive manner versus UDP-N-acetyl-beta-D-glucosamine); Saccharomyces cerevisiae [Kang 2008]
- oudemansin B (0.25 mM, 31% inhibition); Coprinopsis cinerea [Pfefferle 1990]
- Pentachlorophenol (0.25 mM, 67% inhibition); Coprinopsis cinerea [Pfefferle 1990]
- Polyoxin B; Trichoplusia ni, Neurospora crassa, Saccharomyces cerevisiae, Candida tropicalis, Cryptococcus neoformans [Cohen 1982, Gow 1984, Ji 2014, Ji 2016, Ge 2016, Noureldin 2018]
- Polyoxin B (85.1% inhibition at 0.3 mg/ml); Saccharomyces cerevisiae [Ji 2019]
- Polyoxin B (87.5% inhibition at 0.3 mg/ml); Candida tropicalis [Li 2020]
- Polyoxin D; Athelia rolfsii, Apodachlya sp., Trichoplusia ni, Tribolium castaneum, Saccharomyces cerevisiae, Neocallimastix frontalis, Botrytis cinerea, Choanephora cucurbitarum, Phascolomyces articulosus, Mortierella candelabrum, Mortierella pusilla, Phycomyces blakesleeanus, Amylomyces rouxii, Aspergillus nidulans, Exophiala dermatitidis, Coprinopsis cinerea, Candida albicans [Cohen 1986, Huizar 1985, Cohen 1982, Cohen 1980, Cabib 1987, Gay 1989, Causier 1994, Duran 1978, Manocha 1985, Adjimani 1985, Nung Jan 1974, Ruiz-Herrera 1977, Tatsuno 1997, Wang 2002, Gooday 1972, Kang 2008, Plant 2008, Ji 2019]
- Polyoxin D (0.01 mM, 80% loss of activity; 0.1 mM, complete inhibition); Absidia glauca [Machida 1993]
- Polyoxin D (1 mM); Stomoxys calcitrans [Mayer 1980]
- Polyoxin D (Chs2 shows less sensitivity to inhibition than Chs1); Saccharomyces cerevisiae [Sburlati 1986]
- Polyoxin D (competitive); Saccharomyces cerevisiae [Orlean 1987]
- Polyoxin D (competitive inhibitor of chitin synthetase 2; more inhibitory to chitin synthetase 1 than for chitin synthetase 2); Saccharomyces cerevisiae [Cabib 1991]
- Polyoxin D (linear competitive inhibitor); Neurospora crassa [Gow 1984]
- Polyoxin D (no inhibition); Artemia salina [Horst 1981]
- polyoxin L; Candida albicans, Saccharomyces cerevisiae [Plant 2008]
- Primulin (noncompetitive); Neurospora crassa [Selitrennikoff 1985]
- RO-09-3024; Saccharomyces cerevisiae [Ji 2019]
- SO42- (10 mM); Absidia glauca [Machida 1993]
- strobilurin A (0.25 mM, 24% inhibition); Coprinopsis cinerea [Pfefferle 1990]
- strobilurin B (0.25 mM, 29% inhibition); Coprinopsis cinerea [Pfefferle 1990]
- terpenoyl benzimidazole (weak); Athelia rolfsii [Cohen 1986]
- UDP; Trichoplusia ni, Stomoxys calcitrans, Botrytis cinerea, Saccharomyces cerevisiae, Artemia salina, Amylomyces rouxii [Cohen 1982, Mayer 1980, Causier 1994, Duran 1978, Horst 1981, Ruiz-Herrera 1977]
- UDP (0.05 mM, 50% loss of activity; 0.1 mM, 95% inhibition); Absidia glauca [Machida 1993]
- UDP (0.5 mM, 28% inhibition); Phycomyces blakesleeanus [Nung Jan 1974]
- UDP (2.0 mM, 86% inhibition); Coprinopsis cinerea [De Rousett-Hall 1975]
- UDP (competitive with respect to UDP-GlcNAc); Neurospora crassa [Selitrennikoff 1979]
- UDP (linear competitive inhibitor); Neurospora crassa [Gow 1984]
- UDPgalacturonic acid (1 mM, about 20% inhibition); Phycomyces blakesleeanus [Nung Jan 1974]
- UDPglucose (1 mM, about 20% inhibition); Phycomyces blakesleeanus [Nung Jan 1974]
- UDPglucuronic acid (1 mM, about 20% inhibition); Phycomyces blakesleeanus [Nung Jan 1974]
- UDPmannose (1 mM, about 20% inhibition); Phycomyces blakesleeanus [Nung Jan 1974]
- UDPxylose (1 mM, about 20% inhibition); Phycomyces blakesleeanus [Nung Jan 1974]
- UMP (6.25 mM); Amylomyces rouxii [Ruiz-Herrera 1977]
- uracil polyoxin C methyl ester (stereoselective synthesis routes of both the natural (C5'-S) and unnatural (C5'-R) diastereoisomers of uracil polyoxin C methyl ester as specific substrate analogue-inhibitors of chirin synthase, conjugation of the methyl ester of uracil polyoxin C with activated isoxazole carboxylic acids, detailed overview); Candida albicans, Saccharomyces cerevisiae [Plant 2008]
- UTP; Trichoplusia ni, Stomoxys calcitrans [Cohen 1982, Mayer 1980]
- UTP (2.0 mM, 50% inhibition); Coprinopsis cinerea [De Rousett-Hall 1975]
- UTP (6.25 mM); Amylomyces rouxii [Ruiz-Herrera 1977]
- Zn2+; Choanephora cucurbitarum, Phascolomyces articulosus, Aspergillus nidulans, Exophiala dermatitidis [Manocha 1985, Tatsuno 1997, Wang 2002]
- Zn2+ (10 mM ZnCl2, 95% inhibition); Absidia glauca [Machida 1993]
- Zn2+ (2.5 mM, complete inhibition of both chitin synthase 1 and 2); Saccharomyces cerevisiae [Orlean 1987]
- Zn2+ (5-10 mM); Amylomyces rouxii [Ruiz-Herrera 1977]
- Zn2+ (strong); Apodachlya sp. [Huizar 1985]

Ki:
- 0.0001 mM for nikkomycin Z; Botrytis cinerea [Causier 1994]
- 0.00014 mM for nikkomycin X (chitin synthetase 1); Saccharomyces cerevisiae [Cabib 1991]
- 0.00025 mM for nikkomycin Z (chitin synthetase 1); Saccharomyces cerevisiae [Cabib 1991]
- 0.00065 mM for polyoxin; Amylomyces rouxii [Ruiz-Herrera 1977]
- 0.0009 mM for 5-((2-amino-5-O-(aminocarbonyl)-2-deoxy-L-xylonoyl)amino)-1-(5-carboxy-3,4-dihydro-2,4-dioxo-1(2H)-pyrimidinyl)-1,5-dideoxy-beta-D-allofuranuronic acid (chitin synthetase 1); Saccharomyces cerevisiae [Cabib 1991]
- 0.001 mM for Polyoxin D; Saccharomyces cerevisiae [Duran 1978, Orlean 1987]
- 0.002 mM for Nikkomycin; Neurospora crassa [Gow 1984]
- 0.003 mM for Polyoxin D (Chs1); Saccharomyces cerevisiae [Sburlati 1986]
- 0.004 mM for Polyoxin D; Neocallimastix frontalis [Gay 1989]
- 0.005 mM for O-methyl pisiferic acid (versus UDP-N-acetyl-beta-D-glucosamine); Saccharomyces cerevisiae [Kang 2008]
- 0.0058 mM for Polyoxin D; Mortierella candelabrum [Adjimani 1985]
- 0.006 mM for Polyoxin D; Botrytis cinerea [Causier 1994]
- 0.0068 mM for nikkomycin Z; Saccharomyces cerevisiae [Uchida 1996]
- 0.0069 mM for Polyoxin D; Mortierella pusilla [Adjimani 1985]
- 0.0085 mM for Hexachlorophene; Coprinopsis cinerea [Pfefferle 1990]
- 0.01 mM for Polyoxin D; Aspergillus nidulans [Tatsuno 1997]
- 0.014 mM for Primulin; Neurospora crassa [Selitrennikoff 1985]
- 0.015 mM for Polyoxin D (Chs2); Saccharomyces cerevisiae [Sburlati 1986]
- 0.032 mM for Polyoxin B; Neurospora crassa [Gow 1984]
- 0.054 mM for edifenphos; Botrytis cinerea [Causier 1994]
- 0.096 mM for methyl 2-((2-(methyl(6-tert-butyl-2-oxo-2H-chromen-4-yl)amino)ethoxy)(phenoxy)phosphorylamino)-3-phenylpropanoate (pH 7.5, 37°C); Candida tropicalis [Ji 2016]
- 0.13 mM for Amphotericin B; Amylomyces rouxii [Rast 1981]
- 0.19 mM for UDP; Botrytis cinerea [Causier 1994]
- 0.4 mM for UDP; Amylomyces rouxii [Ruiz-Herrera 1977]
- 0.6 mM for UDP; Coprinopsis cinerea [De Rousett-Hall 1975]
- 0.8 mM for UDP; Neurospora crassa [Gow 1984]
- 1.7 mM for Polyoxin D; Choanephora cucurbitarum [Manocha 1985]
- 2 mM for UDP; Saccharomyces cerevisiae [Duran 1978]
- 2.2 mM for UDP; Neurospora crassa [Selitrennikoff 1979]
- 2.5 mM for Polyoxin D; Phascolomyces articulosus [Manocha 1985]

References:
[Sburlati 1986] Sburlati, A.; Cabib, E. Chitin synthetase 2, a presumptive participant in septum formation in Saccharomyces cerevisiae (1986), J. Biol. Chem., 261, 15147-15152.
[Cohen 1986] Cohen, E.; Elster, I.; Chet, I. Properties and inhibition of Sclerotium rolfsii chitin synthetase (1986), Pestic. Sci., 17, 175-182.
[Huizar 1985] Huizar, H.E.; Aronson, J.M. Chitin synthase of Apodachlya (1985), Exp. Mycol., 9, 302-309.
[Selitrennikoff 1985] Selitrennikoff, C.P. Chitin synthetase activity of Neurospora crassa (1985), Exp. Mycol., 9, 179-182.
[Selitrennikoff 1984] Selitrennikoff, C.P. Calcofluor white inhibits Neurospora chitin synthetase activity (1984), Exp. Mycol., 8, 269-272.
[Haenseler 1983] Haenseler, E.; Nyhlen, L.E.; Rast, D.M. Isolation and properties of chitin synthetase from Agaricus bisporus (1983), Exp. Mycol., 7, 17-30.
[Cohen 1982] Cohen, E.; Casida, J.E. Properties and inhibition of insect integumental chitin synthetase (1982), Pestic. Biochem. Physiol., 17, 301-306.
[Mayer 1980] Mayer, R.T.; Chen, A.C.; DeLoach, J.R. Characterization of a chitin synthase from the stable fly, Stomoxys calcitrans (1980), Insect Biochem., 10, 549-556.
[Cohen 1980] Cohen, E.; Casida, J.E. Properties of Tribolium gut chitin synthetase (1980), Pestic. Biochem. Physiol., 13, 121-128.
[Cabib 1987] Cabib, E.; Kang, M.S.; Au-Young, J. Chitin synthase from Saccharomyces cerevisiae (1987), Methods Enzymol., 138, 643-649.
[Pfefferle 1990] Pfefferle, W.; Anke, H.; Bross, M.; Steglich, W. Inhibition of solubilized chitin synthase by chlorinated aromatic compounds isolated from Mushroom cultures (1990), Agric. Biol. Chem., 54, 1381-1384.
[Gay 1989] Gay, L.; Hebraud, M.; Girard, V.; Fevre, M. Chitin synthase activity from Neocallimastix frontalis, an anaerobic rumen fungus (1989), J. Gen. Microbiol., 135, 279-283.
[Machida 1993] Machida, S.; Saito, M. Purification and characterization of membrane-bound chitin synthase (1993), J. Biol. Chem., 268, 1702-1707.
[Cabib 1991] Cabib, E. Differential inhibition of chitin synthetases 1 and 2 from Saccharomyces cerevisiae by polyoxin D and nikkomycins (1991), Antimicrob. Agents Chemother., 35, 170-173.
[Gow 1984] Gow, L.A.; Selitrennikoff, C.P. Chitin synthetase of Neurospora crassa: inhibition by nikkomycin, polyoxin B, and UDP (1984), Curr. Microbiol., 11, 211-216.
[Hardy 1983] Hardy, J.C.; Gooday, G.W. Stability and zymogenic nature of chitin synthase from Candida albicans (1983), Curr. Microbiol., 9, 51-54.
[Causier 1994] Causier, B.E.; Milling, R.J.; Foster, S.G.; Adams, D.J. Characterization of chitin synthase from Botrytis cinerea (1994), Microbiology, 140, 2199-2205.
[Selitrennikoff 1979] Selitrennikoff, C.P. Chitin synthase activity from the slime variant of Neurospora crassa (1979), Biochim. Biophys. Acta, 571, 224-232.
[Ryder 1977] Ryder, N.S.; Peberdy, J.F. Chitin synthase in Aspergillus nidulans: properties and proteolytic activation (1977), J. Gen. Microbiol., 99, 69-76.
[Rast 1981] Rast, D.M.; Bartnicki-Garcia, S. Effects of amphotericin B, nystatin, and other polyene antibiotics on chitin synthase (1981), Proc. Natl. Acad. Sci. USA, 78, 1233-1236.
[Peberdy 1975] Peberdy, J.F.; Moore, P.M. Chitin synthase in Mortierella vinacea: properties, cellular location and synthesis in growing cultures (1975), J. Gen. Microbiol., 90, 228-236.
[De Rousett-Hall 1975] De Rousett-Hall, A.; Gooday, G.W. A kinetic study of a solubilized chitin synthetase preparation from Coprinus cinereus (1975), J. Gen. Microbiol., 89, 146-154.
[Duran 1978] Duran, A.; Cabib, E. Solubilization and partial purification of yeast chitin synthetase. Confirmation of the zymogenic nature of the enzyme (1978), J. Biol. Chem., 253, 4419-4425.
[Horst 1981] Horst, M.N. The biosynthesis of crustacean chitin by a microsomal enzyme from larval brine shrimp (1981), J. Biol. Chem., 256, 1412-1419.
[Manocha 1985] Manocha, M.S.; Begum, A. Properties of chitin synthase from mucoraceous hosts of a mycoparasite (1985), Can. J. Microbiol., 31, 6-12.
[Adjimani 1985] Adjimani, J.P.; Manocha, M.S. A comparative study of properties of chitin synthase from two Mortierella species (1985), Can. J. Microbiol., 31, 1035-1040.
[Orlean 1987] Orlean, P. Two chitin synthases in Saccharomyces cerevisiae (1987), J. Biol. Chem., 262, 5732-5739.
[Nung Jan 1974] Nung Jan, Y. Properties and cellular localization of chitin synthetase in Phycomyces blakesleeanus (1974), J. Biol. Chem., 249, 1973-1979.
[Ruiz-Herrera 1977] Ruiz-Herrera, J.; Lopez-Romero, E.; Bartnicki-Garcia, S. Properties of chitin synthetase in isolated chitosomes from yeast cells of Mucor rouxii (1977), J. Biol. Chem., 252, 3338-3343.
[Valdivieso 1999] Valdivieso, M.H.; Duran, A.; Roncero, C. Chitin synthases in yeast and fungi (1999), EXS, 87, 55-69.
[Tatsuno 1997] Tatsuno, K.; Yamada-Okabe, H.; Takagi, M.; Arisawa, M.; Sudoh, M. Properties of yeast expressed Aspergillus nidulans chitin synthase B which is essential for hyphal growth (1997), FEMS Microbiol. Lett., 149, 279-284.
[Uchida 1996] Uchida, Y.; Shimmi, O.; Sudoh, M.; Arisawa, M.; Yamada-Okabe, H. Characterization of chitin synthase 2 of Saccharomyces cerevisiae II: Both full size and processed enzymes are active for chitin synthesis (1996), J. Biochem., 119, 659-666.
[Wang 2002] Wang, Z.; Szaniszlo, P.J. Characterization of WdChs3p, a class III chitin synthase, of Wangiella (Exophiala) dermatitidis, overexpressed in Saccharomyces cerevisiae (2002), Med. Mycol., 40, 283-289.
[Gooday 1972] Gooday, G.W. The effect of polyoxin D on morphogenesis in Coprinus cinereus (1972), Biochem. J., 129, 17P-18P.
[Yeager 2004] Yeager, A.R.; Finney, N.S. The first direct evaluation of the two-active site mechanism for chitin synthase (2004), J. Org. Chem., 69, 613-618.
[Weber 2006] Weber, I.; Assmann, D.; Thines, E.; Steinberg, G. Polar localizing class V myosin chitin synthases are essential during early plant infection in the plant pathogenic fungus Ustilago maydis (2006), Plant Cell, 18, 225-242.
[Bahmed 2005] Bahmed, K.; Quiles, F.; Wathier, M.; Bonaly, R.; Benallaoua, S.; Pucci, B.; Coulon, J. Use of dansyl N-acetyl glucosamine as substrate for chitin synthetase activities (2005), Proc. Biochem., 40, 2523-2529.
[Martinez-Rucobo 2009] Martinez-Rucobo, F.W.; Eckhardt-Strelau, L.; Terwisscha van Scheltinga, A.C. Yeast chitin synthase 2 activity is modulated by proteolysis and phosphorylation (2009), Biochem. J., 417, 547-554.
[Kang 2008] Kang, T.H.; Hwang, E.I.; Yun, B.S.; Shin, C.S.; Kim, S.U. Chitin synthase 2 inhibitory activity of O-methyl pisiferic acid and 8,20-dihydroxy-9(11),13-abietadien-12-one, isolated from Chamaecyparis pisifera (2008), Biol. Pharm. Bull., 31, 755-759.
[Plant 2008] Plant, A.; Thompson, P.; Williams, D.M. Stereoselective synthesis of novel uracil polyoxin C conjugates as substrate analogues of chitin synthase (2008), J. Org. Chem., 73, 3714-3724.
[Hwang 2007] Hwang, E.I.; Lee, Y.M.; Lee, S.M.; Yeo, W.H.; Moon, J.S.; Kang, T.H.; Park, K.D.; Kim, S.U. Inhibition of chitin synthase 2 and antifungal activity of lignans from the stem bark of Lindera erythrocarpa (2007), Planta Med., 73, 679-682.
[Guerriero 2010] Guerriero, G.; Avino, M.; Zhou, Q.; Fugelstad, J.; Clergeot, P.H.; Bulone, V. Chitin synthases from Saprolegnia are involved in tip growth and represent a potential target for anti-oomycete drugs (2010), PLoS Pathog., 6, e1001070.
[Zhuo 2014a] Zhuo, W.; Chu, F.; Kong, L.; Tao, H.; Sima, Y.; Xu, S. Chitin synthase B: a midgut-specific gene induced by insect hormones and involved in food intake in Bombyx mori larvae (2014), Arch. Insect Biochem. Physiol., 85, 36-47.
[Kral 2015] Kral, K.; Bieg, T.; Nawrot, U.; W?odarczyk, K.; Lalik, A.; Hahn, P.; Wandzik, I. New monomeric and dimeric uridinyl derivatives as inhibitors of chitin synthase (2015), Bioorg. Chem., 61, 13-20.
[Ji 2014] Ji, Q.; Yang, D.; Wang, X.; Chen, C.; Deng, Q.; Ge, Z.; Yuan, L.; Yang, X.; Liao, F. Design, synthesis and evaluation of novel quinazoline-2,4-dione derivatives as chitin synthase inhibitors and antifungal agents (2014), Bioorg. Med. Chem., 22, 3405-3413.
[Ji 2016] Ji, Q.; Ge, Z.; Ge, Z.; Chen, K.; Wu, H.; Liu, X.; Huang, Y.; Yuan, L.; Yang, X.; Liao, F. Synthesis and biological evaluation of novel phosphoramidate derivatives of coumarin as chitin synthase inhibitors and antifungal agents (2016), Eur. J. Med. Chem., 108, 166-176.
[Zhang 2013] Zhang, X.; Yan Zhu, K. Biochemical characterization of chitin synthase activity and inhibition in the African malaria mosquito, Anopheles gambiae (2013), Insect Sci., 20, 158-166.
[Ge 2016] Ge, Z.; Ji, Q.; Chen, C.; Liao, Q.; Wu, H.; Liu, X.; Huang, Y.; Yuan, L.; Liao, F. Synthesis and biological evaluation of novel 3-substituted amino-4-hydroxylcoumarin derivatives as chitin synthase inhibitors and antifungal agents (2016), J. Enzyme Inhib. Med. Chem., 31, 219-228.
[Zhuo 2014b] Zhuo, W.; Fang, Y.; Kong, L.; Li, X.; Sima, Y.; Xu, S. Chitin synthase A: a novel epidermal development regulation gene in the larvae of Bombyx mori (2014), Mol. Biol. Rep., 41, 4177-4186.
[Noureldin 2018] Noureldin, N.A.; Kothayer, H.; Lashine, E.M.; Baraka, M.M.; Huang, Y.; Li, B.; Ji, Q. Design, synthesis and biological evaluation of novel quinazoline-2,4-diones conjugated with different amino acids as potential chitin synthase inhibitors (2018), Eur. J. Med. Chem., 152, 560-569 .
[Ji 2019] Ji, Q.; Deng, Q.; Li, B.; Li, B.; Shen, Y. Design, synthesis and biological evaluation of novel 5-(piperazin-1-yl)quinolin-2(1H)-one derivatives as potential chitin synthase inhibitors and antifungal agents (2019), Eur. J. Med. Chem., 180, 204-212 .
[Li 2020] Li, B.; Shen, Y.; Wu, H.; Wu, X.; Yuan, L.; Ji, Q. Design, synthesis and biological evaluation of novel 3,4-dihydro-2(1H)-quinolinone derivatives as potential chitin synthase inhibitors and antifungal agents (2020), Eur. J. Med. Chem., 195, 112278 .
[Klinter 2019] Klinter, S.; Bulone, V.; Arvestad, L. Diversity and evolution of chitin synthases in oomycetes (Straminipila Oomycota) (2019), Mol. Phylogenet. Evol., 139, 106558 .